kuk (ZFIN:ZDB-GENE-070117-2155)
GO-CAM causal activity model. Organism: Danio rerio.

Annotated activities:
- ZDB-GENE-070117-2155 acts causally upstream of or within ventricular system development [mutant phenotype: PMID 9007238]